Category: TAFA
Organism: Homo sapiens
Source: UniProt family, family

Members (5):
TAFA1, TAFA2, TAFA3, TAFA4, TAFA5